oxymatrine
Rattus norvegicus, Comparative Toxicogenomics Database, MeSH C037573

Interactions in context:
- oxymatrine inhibits the reaction [[Dietary Fats co-treated with Sucrose] results in increased activity of ACACA protein] (PMID 39746502)
- oxymatrine inhibits the reaction [Oleic Acid results in increased expression of ACACA protein] (PMID 39746502)
- oxymatrine inhibits the reaction [Arsenic Trioxide results in decreased activity of CAT protein] (PMID 27713174)
- oxymatrine inhibits the reaction [Trinitrobenzenesulfonic Acid results in decreased expression of CLDN2 mRNA] (PMID 35290143)
- oxymatrine inhibits the reaction [Trinitrobenzenesulfonic Acid results in decreased expression of CLDN2 protein] (PMID 35290143)
- oxymatrine inhibits the reaction [Lipopolysaccharides promotes the reaction [RELA protein binds to CXCL2 promoter]] (PMID 23568217)
- oxymatrine inhibits the reaction [Lipopolysaccharides results in increased expression of CXCL2 mRNA] (PMID 23568217)
- oxymatrine inhibits the reaction [[Dietary Fats co-treated with Sucrose] results in increased activity of FASN protein] (PMID 39746502)
- oxymatrine inhibits the reaction [Oleic Acid results in increased expression of FASN protein] (PMID 39746502)
- oxymatrine inhibits the reaction [Carbon Tetrachloride results in increased activity of GPT protein] (PMID 15603720)
- oxymatrine inhibits the reaction [[Dietary Fats co-treated with Sucrose] results in increased activity of GPT protein] (PMID 39746502)
- oxymatrine promotes the reaction [Arsenic Trioxide results in increased expression of HMOX1 protein] (PMID 27713174)
- oxymatrine inhibits the reaction [Carbon Tetrachloride results in decreased expression of IFNG protein] (PMID 15603720)
- oxymatrine inhibits the reaction [Carbon Tetrachloride results in increased expression of IL10 protein] (PMID 15603720)
- oxymatrine inhibits the reaction [Trinitrobenzenesulfonic Acid results in increased expression of IL10 mRNA] (PMID 35290143)
- oxymatrine inhibits the reaction [Trinitrobenzenesulfonic Acid results in increased expression of IL10 protein] (PMID 35290143)
- oxymatrine inhibits the reaction [Trinitrobenzenesulfonic Acid results in increased expression of IL1B mRNA] (PMID 35290143)
- oxymatrine inhibits the reaction [Trinitrobenzenesulfonic Acid results in increased expression of IL1B protein] (PMID 35290143)
- oxymatrine inhibits the reaction [Carbon Tetrachloride results in decreased expression of IL2 protein] (PMID 15603720)
- oxymatrine inhibits the reaction [Lipopolysaccharides results in increased expression of IL6 mRNA] (PMID 23568217)
- oxymatrine inhibits the reaction [Trinitrobenzenesulfonic Acid results in increased expression of IL6 mRNA] (PMID 35290143)
- oxymatrine inhibits the reaction [Trinitrobenzenesulfonic Acid results in increased expression of IL6 protein] (PMID 35290143)
- oxymatrine inhibits the reaction [Trinitrobenzenesulfonic Acid results in increased expression of MYD88 protein] (PMID 35290143)
- oxymatrine promotes the reaction [Arsenic Trioxide results in increased expression of NFE2L2 protein] (PMID 27713174)
- oxymatrine inhibits the reaction [[Dietary Fats co-treated with Sucrose] results in increased expression of NR1H3 protein] (PMID 39746502)
- oxymatrine inhibits the reaction [Oleic Acid results in increased expression of NR1H3 protein] (PMID 39746502)
- oxymatrine inhibits the reaction [Trinitrobenzenesulfonic Acid results in decreased expression of OCLN mRNA] (PMID 35290143)
- oxymatrine inhibits the reaction [Trinitrobenzenesulfonic Acid results in decreased expression of OCLN protein] (PMID 35290143)
- oxymatrine inhibits the reaction [[Dietary Fats co-treated with Sucrose] results in increased expression of PLIN2 protein] (PMID 39746502)
- oxymatrine inhibits the reaction [Oleic Acid results in increased expression of PLIN2 protein] (PMID 39746502)
- oxymatrine inhibits the reaction [Lipopolysaccharides results in increased localization of RELA protein] (PMID 23568217)
- oxymatrine inhibits the reaction [Trinitrobenzenesulfonic Acid results in increased phosphorylation of RELA protein] (PMID 35290143)
- oxymatrine inhibits the reaction [[Dietary Fats co-treated with Sucrose] results in increased expression of SCD protein] (PMID 39746502)
- oxymatrine inhibits the reaction [Oleic Acid results in increased expression of SCD protein] (PMID 39746502)
- oxymatrine inhibits the reaction [[Dietary Fats co-treated with Sucrose] results in decreased expression of and results in decreased activity of SIRT1 protein] (PMID 39746502)
- oxymatrine inhibits the reaction [Oleic Acid results in decreased expression of SIRT1 protein] (PMID 39746502)
- oxymatrine inhibits the reaction [[Dietary Fats co-treated with Sucrose] results in increased expression of SREBF1 protein] (PMID 39746502)
- oxymatrine inhibits the reaction [Oleic Acid results in increased expression of SREBF1 protein] (PMID 39746502)
- oxymatrine inhibits the reaction [[Dietary Fats co-treated with Sucrose] results in decreased phosphorylation of STK11 protein] (PMID 39746502)
- oxymatrine inhibits the reaction [Oleic Acid results in decreased phosphorylation of STK11 protein] (PMID 39746502)
- oxymatrine inhibits the reaction [Carbon Tetrachloride results in increased expression of TIMP1 protein] (PMID 15633229)
- oxymatrine inhibits the reaction [Trinitrobenzenesulfonic Acid results in decreased expression of TJP1 mRNA] (PMID 35290143)
- oxymatrine inhibits the reaction [Trinitrobenzenesulfonic Acid results in decreased expression of TJP1 protein] (PMID 35290143)
- oxymatrine inhibits the reaction [Trinitrobenzenesulfonic Acid results in increased expression of TLR9 protein] (PMID 35290143)
- oxymatrine inhibits the reaction [Carbon Tetrachloride results in increased expression of TNF protein] (PMID 15603720)
- oxymatrine inhibits the reaction [Lipopolysaccharides results in increased expression of TNF mRNA] (PMID 23568217)
- oxymatrine inhibits the reaction [Trinitrobenzenesulfonic Acid results in increased expression of TNF mRNA] (PMID 35290143)
- oxymatrine inhibits the reaction [Trinitrobenzenesulfonic Acid results in increased expression of TNF protein] (PMID 35290143)

Effects on cell and tissue processes:
- oxymatrine inhibits the reaction [[Dietary Fats co-treated with Sucrose] results in increased acetyl-CoA carboxylase activity], in Liver (PMID 39746502)
- oxymatrine inhibits the reaction [[[Dietary Fats co-treated with Sucrose] results in increased acetyl-CoA carboxylase activity] which results in increased expression of and results in increased activity of ACACA protein], in Liver (PMID 39746502)
- oxymatrine inhibits the reaction [[Dietary Fats co-treated with Sucrose] results in decreased AMP-activated protein kinase activity], in Liver (PMID 39746502)
- oxymatrine inhibits the reaction [Oleic Acid results in decreased cellular metabolic process], in Liver, Cell Line, Transformed (PMID 39746502)
- oxymatrine inhibits the reaction [[Oleic Acid affects cholesterol metabolic process] which results in increased abundance of Cholesterol], in Liver, Cell Line, Transformed (PMID 39746502)
- oxymatrine inhibits the reaction [[[Dietary Fats co-treated with Sucrose] affects fatty acid metabolic process] which results in increased abundance of Fatty Acids, Nonesterified], in Liver (PMID 39746502)
- oxymatrine inhibits the reaction [[Dietary Fats co-treated with Sucrose] results in increased fatty acid synthase activity], in Liver (PMID 39746502)
- oxymatrine inhibits the reaction [[[Dietary Fats co-treated with Sucrose] results in increased fatty acid synthase activity] which results in increased activity of FASN protein], in Liver (PMID 39746502)
- oxymatrine inhibits the reaction [[Dietary Fats co-treated with Sucrose] results in increased L-alanine:2-oxoglutarate aminotransferase activity], in Serum (PMID 39746502)
- oxymatrine inhibits the reaction [[Dietary Fats co-treated with Sucrose] results in increased leukocyte migration involved in inflammatory response], in Liver (PMID 39746502)
- oxymatrine inhibits the reaction [Trinitrobenzenesulfonic Acid results in increased leukocyte migration involved in inflammatory response], in Colon (PMID 35290143)
- oxymatrine inhibits the reaction [[Dietary Fats co-treated with Sucrose] results in increased lipid droplet formation], in Liver (PMID 39746502)
- oxymatrine inhibits the reaction [Oleic Acid results in increased lipid droplet formation], in Liver, Cell Line, Transformed (PMID 39746502)
- oxymatrine inhibits the reaction [Arsenic Trioxide results in increased lipid oxidation], in Liver (PMID 27713174)
- oxymatrine inhibits the reaction [[Arsenic Trioxide results in increased lipid oxidation] which results in increased abundance of Malondialdehyde], in Liver (PMID 27713174)
- oxymatrine inhibits the reaction [Arsenic Trioxide results in decreased positive regulation of glutathione peroxidase activity], in Liver (PMID 27713174)
- oxymatrine inhibits the reaction [Arsenic Trioxide results in increased positive regulation of reactive oxygen species biosynthetic process], in Liver (PMID 27713174)
- oxymatrine inhibits the reaction [Arsenic Trioxide results in decreased positive regulation of superoxide dismutase activity], in Liver (PMID 27713174)
- oxymatrine inhibits the reaction [Arsenic Trioxide results in increased response to arsenic-containing substance], in Liver (PMID 27713174)
- oxymatrine inhibits the reaction [[Arsenic Trioxide results in increased response to arsenic-containing substance] which results in increased uptake of Arsenic], in Liver (PMID 27713174)
- oxymatrine inhibits the reaction [[[Dietary Fats co-treated with Sucrose] affects triglyceride metabolic process] which results in increased abundance of Triglycerides], in Serum (PMID 39746502)
- oxymatrine inhibits the reaction [[[Dietary Fats co-treated with Sucrose] affects triglyceride metabolic process] which results in increased abundance of Triglycerides], in Liver (PMID 39746502)
- oxymatrine inhibits the reaction [[Oleic Acid affects triglyceride metabolic process] which results in increased abundance of Triglycerides], in Liver, Cell Line, Transformed (PMID 39746502)
